Organism: Bacillus pumilus (Bacillus mesentericus)

Sub-pathway: L-tryptophan from chorismate
Step 1 of 5: Anthranilate synthase component 1, gene trpE, UniProt P18267, EC 4.1.3.27
  chorismate + L-glutamine = anthranilate + pyruvate + L-glutamate + H(+) [RHEA:21732]
  Cofactors: Mg(2+)
  Regulation: Feedback inhibited by tryptophan.
Step 2 of 5: Anthranilate phosphoribosyltransferase, gene trpD, UniProt P18261, EC 2.4.2.18
  N-(5-phospho-beta-D-ribosyl)anthranilate + diphosphate = 5-phospho-alpha-D-ribose 1-diphosphate + anthranilate [RHEA:11768]
  Cofactors: Mg(2+)
  Function: Catalyzes the transfer of the phosphoribosyl group of 5-phosphorylribose-1-pyrophosphate (PRPP) to anthranilate to yield N-(5'-phosphoribosyl)-anthranilate (PRA).
  Evidence for the pathway: by sequence model
Step 4 of 5: Indole-3-glycerol phosphate synthase, gene trpC, UniProt P18268, EC 4.1.1.48
  1-(2-carboxyphenylamino)-1-deoxy-D-ribulose 5-phosphate + H(+) = (1S,2R)-1-C-(indol-3-yl)glycerol 3-phosphate + CO2 + H2O [RHEA:23476]

Pathway: L-tryptophan biosynthesis (amino-acid biosynthesis) in Bacillus pumilus (Bacillus mesentericus).
